Organism: Ralstonia nicotianae (strain ATCC BAA-1114 / GMI1000) (Ralstonia solanacearum)

Sub-pathway: (S)-tetrahydrodipicolinate from L-aspartate
Step 3 of 4: 4-hydroxy-tetrahydrodipicolinate synthase, gene dapA (RSc1145), UniProt Q8Y099, EC 4.3.3.7
  L-aspartate 4-semialdehyde + pyruvate = (2S,4S)-4-hydroxy-2,3,4,5-tetrahydrodipicolinate + H2O + H(+) [RHEA:34171]
  Location: Cytoplasm
  Evidence for the pathway: by sequence model
Step 4 of 4: 4-hydroxy-tetrahydrodipicolinate reductase, gene dapB (RSc2745), UniProt Q8XVT2, EC 1.17.1.8
  (S)-2,3,4,5-tetrahydrodipicolinate + NAD(+) + H2O = (2S,4S)-4-hydroxy-2,3,4,5-tetrahydrodipicolinate + NADH + H(+) [RHEA:35323]
  (S)-2,3,4,5-tetrahydrodipicolinate + NADP(+) + H2O = (2S,4S)-4-hydroxy-2,3,4,5-tetrahydrodipicolinate + NADPH + H(+) [RHEA:35331]
  Location: Cytoplasm
  Evidence for the pathway: by sequence model

Sub-pathway: LL-2,6-diaminopimelate from (S)-tetrahydrodipicolinate (succinylase route)
Step 1 of 3: 2,3,4,5-tetrahydropyridine-2,6-dicarboxylate N-succinyltransferase, gene dapD (RSc1393), UniProt Q8XZK2, EC 2.3.1.117
  (S)-2,3,4,5-tetrahydrodipicolinate + succinyl-CoA + H2O = (S)-2-succinylamino-6-oxoheptanedioate + CoA [RHEA:17325]
  Location: Cytoplasm
  Evidence for the pathway: by sequence model
Step 3 of 3: Succinyl-diaminopimelate desuccinylase, gene dapE (RSc1390), UniProt Q8XZK5, EC 3.5.1.18
  N-succinyl-(2S,6S)-2,6-diaminopimelate + H2O = (2S,6S)-2,6-diaminopimelate + succinate [RHEA:22608]
  Cofactors: Zn(2+), Co(2+)
  Evidence for the pathway: by sequence model

Sub-pathway: DL-2,6-diaminopimelate from LL-2,6-diaminopimelate
Step 1 of 1: Diaminopimelate epimerase, gene dapF (RSc0137), UniProt Q8Y344, EC 5.1.1.7
  (2S,6S)-2,6-diaminopimelate = meso-2,6-diaminopimelate [RHEA:15393]
  Location: Cytoplasm
  Evidence for the pathway: by sequence model

Pathway: L-lysine biosynthesis via DAP pathway (amino-acid biosynthesis) in Ralstonia nicotianae (strain ATCC BAA-1114 / GMI1000) (Ralstonia solanacearum).
